Reaction: 1-R,S-cis-Dichlorochrysanthemic acid + (3-phenoxyphenyl)methanol = 1-R,S-cis-Permethrin + H2O
Not balanced or not checked.

The same reaction in each source database:
- SABIO-RK: H2O + 1-R,S-cis-Permethrin = 1-R,S-cis-Dichlorochrysanthemic acid + 3-Phenoxybenzyl alcohol

Names: carboxylesterase
EC numbers: 3.1.1.1 (carboxylesterase)
Source identifiers: SABIO-RK 10007
MetaNetX MNXR129353
